Unc5d (MGI:MGI:2389364)
Organism: Mus musculus
Type: Gene Ontology causal activity model

Annotated activities:
- Unc5d acts causally upstream of or within pyramidal neuron differentiation [PMID 22726835]
- Unc5d acts causally upstream of or within axon guidance [PMID 21673655]
- Unc5d acts causally upstream of or within regulation of neuron migration [PMID 21673655]
- Unc5d has protein binding; input Ntn1 [PMID 21673655]
- Unc5d has protein binding; input Flrt2 [PMID 21673655]
Other statements:
- Unc5d (located in cell surface (part of multipolar neuron)) [PMID 18547816]